# Phospho-2-dehydro-3-deoxyheptonate aldolase, phenylalanine-inhibited (ARO3, YDR035W, UniProt P14843); also called 3-deoxy-D-arabino-heptulosonate 7-phosphate synthase, DAHP synthase, Phospho-2-keto-3-deoxyheptonate aldolase

Organism: Saccharomyces cerevisiae S288C
EC: 2.5.1.54
General function: Involved in catalytic activity
Specific function: Stereospecific condensation of phosphoenolpyruvate (PEP) and D-erythrose-4-phosphate (E4P) giving rise to 3-deoxy-D- arabino-heptulosonate-7-phosphate (DAHP)

## Reactions
D-Erythrose 4-phosphate + Phosphoenolpyruvic acid + water => phosphate + 7-phospho-2-dehydro-3-deoxy-D-arabino-heptonic acid

## Pathways
Phenylalanine, tyrosine and tryptophan biosynthesis (ec00400)

## Metabolites
7-phospho-2-dehydro-3-deoxy-D-arabino-heptonic acid; D-Erythrose 4-phosphate; Phosphoenolpyruvic acid; water; phosphate

## Gene Ontology
Function: transferase activity, transferring alkyl or aryl (other than methyl) groups; 3-deoxy-7-phosphoheptulonate synthase activity; catalytic activity; transferase activity
Process: cellular amino acid metabolic process; cellular amino acid biosynthetic process; aromatic amino acid family biosynthetic process; metabolic process; biosynthetic process; cellular metabolic process; cellular amino acid and derivative metabolic process

## References
PMID 2906401, PMID 9169867, PMID 17322287, PMID 14562106, PMID 17563356, PMID 18407956